Text mining of the figure suggests these Homo sapiens genes: PGC, AR, CTNNB1

Caption: Major signaling pathways of GPCR subfamilies. Figure Metabolic signaling pathways of 5 subfamilies of GPCR: beta adrenoceptors, alpha adrenoceptors, adenosine receptors, frizzled receptors, and lysophospholipid receptors. In adipocytes, activated β3-AR induces cAMP production, and cAMP binding leads to phosphorylation of PKA downstream substrates, such as hormone sensitive lipase (HSL) for lipolysis. The electron transport system complex modulates the oxidative phosphorylation of mitochondria. A1R inhibit adenylate cyclase activity and thus decrease cAMP levels, suppressing PKA signaling. A2AR activates adenylate cyclase activity, leading to transcription of thermogenic genes like UCP1. Similarly, A2BR increases cAMP levels by activation of adenylyl cyclase. A2BR also stimulates phospholipase C; thus, both PKA and PKC signaling is promoted. FZD with LRP5/6 cause canonical WNT signaling, which increases the level of β-catenin. This causes inhibition of transcription of adipogenic genes, including PPARγ and C/EBPα. With ROR1/2, FZD causes the reverse effects. WNT signaling is also involved in the expression of thermogenic genes in adipocytes, but the exact pathway is unknown. Upon ligand binding, Gα12/13 is activated by the transformation of GDP-bound form to GTP-bound form. Gα12 regulates RH-RhoGEF, and Gα13 directly stimulates p115RhosGEF and leukemia-associated Rho-GEF (LARG). Rho kinase (ROCK) is a downstream effector of the Gα12/13-RhoA signaling pathway
Paper: Regulatory roles of G-protein coupled receptors in adipose tissue metabolism and their therapeutic potential. Hyeonyeong Im, et al. Arch Pharm Res. 2021;44(2):133-145. PMC7907040, F2
Pathway figure: Major signaling pathways of GPCR subfamilies
